Drug group: Clomifene
KEGG drug group DG00474

Class:
* Hormonal agent
* DG01619  Estrogen receptor antagonist/modulator

Members:
* D07726  Clomifene (INN)
* D00962  Clomiphene citrate (USP); Clomifene citrate (JP19)  <JP/US>

Comment:
* ATC code: G03GB02
